Head Neoplasms
Organism: Homo sapiens
Source: DisGeNet, disease

Members (24):
1. APOBEC3B, AREG, BAP1, BCL2, BCL2L1, CEBPA, CSF3, DPYD, EGFR, FAT1, GPX1, GRP, MAL, MAPK1, MAPK3, PRAME, RAD51, RARB, STAT6, TGFA, TYMS, UROD, VEGFA, XRCC3